Left side:
- N(epsilon)-GMP-L-lysyl-[protein]: GENERIC:13946; reactive part N(epsilon)-GMP-L-lysine residue (CHEBI:138294)
- a 5'-end diphospho-ribonucleoside in mRNA: GENERIC:17165; reactive part a 5'-diphospho-ribonucleoside residue (CHEBI:167616)
- 2 x H(+) [hydron]: CHEBI:15378; formula H, charge 1; SMILES [H+]
Right side:
- a 5'-end (5'-triphosphoguanosine)-ribonucleoside in mRNA: GENERIC:17166; reactive part a 5'-(5'-triphosphoguanosine)-ribonucleoside residue (CHEBI:167617)
- L-lysyl-[protein]: GENERIC:9752; reactive part L-lysine residue (CHEBI:29969)
Reaction SMILES (left to right): *N[C@@H](CCCCNP(=O)([O-])OC[C@H]1O[C@@H](N2C=NC3=C2N=C(N)NC3=O)[C@H](O)[C@@H]1O)C(*)=O.*O[C@H]1[C@@H](O)[C@H](*)O[C@@H]1COP(=O)([O-])OP(=O)([O-])[O-].[H+].[H+]>>*O[C@H]1[C@@H](O)[C@H](*)O[C@@H]1COP(=O)([O-])OP(=O)([O-])OP(=O)([O-])OC[C@H]1O[C@@H](N2C=NC3=C2N=C(N)NC3=O)[C@H](O)[C@@H]1O.*N[C@@H](CCCC[NH3+])C(*)=O
Status: approved, chemically balanced.

Literature: PMID:7991582, PMID:27317694, PMID:21956912, PMID:6264433

These participants make up RHEA:67016: N(epsilon)-GMP-L-lysyl-[protein] + a 5'-end diphospho-ribonucleoside in mRNA + 2 H(+) = a 5'-end (5'-triphosphoguanosine)-ribonucleoside in mRNA + L-lysyl-[protein]
Comment: RHEA:67016 part of RHEA:67012
General form of 1 reaction(s):
- N(epsilon)-GMP-L-lysyl-[protein] + a 5'-end diphospho-(purine-ribonucleoside) in mRNA + 2 H(+) = a 5'-end (5'-triphosphoguanosine)-(purine-ribonucleoside) in mRNA + L-lysyl-[protein] (RHEA:54608)
